MNXR173731: hydrogen-sulfide:flavocytochrome c oxidoreductase

Reaction: sulfur + H(+) + 2 Cytochrome c2 = hydrogen sulfide + 2 Cytochrome c3
Mass and charge balanced.
EC numbers: 1.8.2.3 (sulfide-cytochrome-c reductase (flavocytochrome c))

The same reaction in each source database:
- ModelSEED rxn16341 (hydrogen-sulfide:flavocytochrome c oxidoreductase; R09499): 2 Cytochrome c3+ + H2S = H+ + S + 2 Cytochrome c2+
